Pathway figure: Mechanistic diagram of RHBDL2-USP3-PPT1 axis that drives lipid metabolic reprogramming and OS progression
Paper: RHBDL2 drives lipid metabolic reprogramming in osteosarcoma via USP3-mediated deubiquitination of PPT1. Li Fan, et al. Cell Death Dis. 2026 Dec;17(1). PMC13243514, F8
Possible Homo sapiens genes, matched automatically to the figure's text: RHBDL2, USP3, PPT1

Caption: RHBDL2 stabilizes PPT1 by upregulating USP3, which removes PPT1’s ubiquitin chains, enhancing lipid metabolism. RHBDL2 also interacts with USP3 to activate the PI3K/AKT pathway, promoting osteosarcoma cell proliferation and migration. EGCG inhibits this by competitively binding to RHBDL2, reducing USP3 expression, impairing PPT1 deubiquitination and stability, and inhibiting lipid metabolism. Lowered USP3 deactivates the PI3K/AKT pathway, curbing tumor growth and spread. The schematic was Created in BioRender
